# yedL

Organism: Escherichia coli K-12 MG1655
Source: RegulonDB 14.5
Location: 2010600-2011079, forward strand
Promoter sequences: the transcription start is the capital letter

Genes in order:
1. yedL (b1932): putative acetyltransferase YedL

Transcription units:
- yedL; repressed by Nac. Weak evidence, PMID 32571968.
